Reaction: H2O + Maltulose <-> alpha-D-Glucose + D-Fructose (SABIO-RK)

Erwinia rhapontici: alpha-glucosidase (EC 3.2.1.20).
  H2O + Maltulose => alpha-D-Glucose + D-Fructose; rate law Michaelis-Menten; recombinant; pH 7.5, 25 °C; kcat 0.45 s^-1, concentration(Mn2+) 0.001 M, concentration(1,4-Dithiothreitol) 0.005 M, concentration(Maltulose) 0 to 0.02 M, concentration(unknown compound) 0.046 mg/ml, concentration(NAD+) 0.001 M, Km(Maltulose) 0.00175 ± 0.00019 M, Vmax 8.833e-06 ± 1.667e-07 mol s^-1 g^-1